Schematic representation of quinone bioactivation mainly by two-electron reduction (two red circles)
Border between natural product and drug: Comparison of the related benzoquinones idebenone and coenzyme Q10. Nuri Gueven, et al. Redox Biol. 2015 Apr;4:289-295. PMC4803797, F2

Schematic representation of quinone bioactivation mainly by two-electron reduction (two red circles). While activation of CoQ10 preferentially occurs via the mitochondrial electron transport chain (mETC), idebenone is activated to the hydroquinone by the cytoplasmic NQO1 reductase. In contrast, one electron reduction (one red circle) to the unstable semiquinone is mostly done by the Cyp450 family in the absence of two-electron-transferring reductases and is not a favourable pathway as it generates oxidative radicals.
